Organism: Homo sapiens

Regulation collected from pathway and interaction resources:
1. AR (Androgen receptor) regulates transcription of [this gene product] [HTRIdb; PMID 20610535]
2. Binding partners, no direction known: COG1 [HINT, HPRD; PMID 11929878, 33961781, 11980916, 15047703]; COG2 [HINT, HPRD; PMID 11929878, 33961781, 11980916, 15047703]; NUP58 [HuRI, IntAct; PMID 32296183, 32814053]

Intercellular roles and location: intracellular

Target: COG3
Identifier: Q96JB2
Protein name: Conserved oligomeric Golgi complex subunit 3